SMAGP (Homo sapiens): relations recorded in Comparative Toxicogenomics Database
Pathway Commons computed the links between genes from records about chemicals. Many just mean that two genes share a chemical or a treatment in the cited papers.

SMAGP has its expression controlled by NOG [PMID 27188386]; PPARA [PMID 19710929].
SMAGP is affected by 2,3,7,8-tetrachlorodibenzodioxine [PMID 21632981, 33387578]; 2-palmitoylglycerol [PMID 37199045]; 5-aza-2'-deoxycytidine [PMID 23300844]; Arsenic [PMID 32525701]; N(alpha)-methyl-L-tryptophan [PMID 31054353]; S-(1,2-dichlorovinyl)-L-cysteine [PMID 35811015]; all-trans-retinoic acid [PMID 23724009, 33167477]; arsenite(3-) [PMID 23974009]; bisphenol A [PMID 25181051, 29275510, 30816183, 34947998]; calcitriol [PMID 21592394]; carbamazepine [PMID 25979313]; cisplatin [PMID 23300844]; cyclosporin A [PMID 25562108]; dorsomorphin [PMID 27188386]; entinostat [PMID 27188386]; genistein [PMID 19371625]; lipopolysaccharide [PMID 35811015]; methylisothiazolinone [PMID 31629900]; paracetamol [PMID 21420995]; phenylmercury acetate [PMID 26272509, 27188386]; pirinixic acid [PMID 19710929]; sunitinib [PMID 31533062]; testosterone [PMID 21592394]; trichostatin A [PMID 24935251]; valproic acid [PMID 22083351, 23179753, 24383497, 24935251, 26272509, 27188386].
SMAGP is affected by vorinostat [PMID 22083351].